Network: BCR-BCAP/CD19-PI3K signaling pathway
KEGG network element N01695, Homo sapiens
Type: Reference

Definition
IGH -> (LYN,SYK) -> (PIK3AP1,(CD19+CD21+CD81+IFITM1)) -> PI3Kdelta -> PIP3 -> AKT

Steps
1. IGH activates (LYN,SYK).
2. (LYN,SYK) activates (PIK3AP1,(CD19+CD21+CD81+IFITM1)) (PIK3AP1, (CD19+CR2+CD81+IFITM1)).
3. (PIK3AP1,(CD19+CD21+CD81+IFITM1)) activates PI3Kdelta (PIK3CD+(PIK3R1, PIK3R2, PIK3R3)).
4. PI3Kdelta leads to PIP3 (Phosphatidylinositol-3, 4, 5-trisphosphate).
5. PIP3 activates AKT (AKT1, AKT2, AKT3).

Metabolites
- Phosphatidylinositol-3,4,5-trisphosphate (C05981)

Genes
- IGH; immunoglobulin heavy variable 4-38-2-like (GeneID 102723407)
- LYN; LYN proto-oncogene, Src family tyrosine kinase (GeneID 4067)
- SYK; spleen associated tyrosine kinase (GeneID 6850)
- PIK3AP1; phosphoinositide-3-kinase adaptor protein 1 (GeneID 118788)
- CD19; CD19 molecule (GeneID 930)
- CR2; complement C3d receptor 2 (GeneID 1380)
- CD81; CD81 molecule (GeneID 975)
- IFITM1; interferon induced transmembrane protein 1 (GeneID 8519)
- PIK3CD; phosphatidylinositol-4,5-bisphosphate 3-kinase catalytic subunit delta (GeneID 5293)
- PIK3R1; phosphoinositide-3-kinase regulatory subunit 1 (GeneID 5295)
- PIK3R2; phosphoinositide-3-kinase regulatory subunit 2 (GeneID 5296)
- PIK3R3; phosphoinositide-3-kinase regulatory subunit 3 (GeneID 8503)
- AKT1; AKT serine/threonine kinase 1 (GeneID 207)
- AKT2; AKT serine/threonine kinase 2 (GeneID 208)
- AKT3; AKT serine/threonine kinase 3 (GeneID 10000)

Network maps
- TCR/BCR signaling (nt06537)

Pathways
- PI3K-Akt signaling pathway (hsa04151)
- B cell receptor signaling pathway (hsa04662)

References
- Wen Y et al. The regulators of BCR signaling during B cell activation. Blood Sci 1:119-129 (2019) doi:10.1097/BS9.0000000000000026
- Buchanan CM et al. For Better or Worse: The Potential for Dose Limiting the On-Target Toxicity of PI 3-Kinase Inhibitors. Biomolecules 9:402 (2019) doi:10.3390/biom9090402
- Deenick EK et al. Molecular and cellular mechanisms underlying defective antibody responses. Immunol Cell Biol 98:467-479 (2020) doi:10.1111/imcb.12345
- Lucas CL et al. PI3Kdelta and primary immunodeficiencies. Nat Rev Immunol 16:702-714 (2016) doi:10.1038/nri.2016.93
